L-cysteine transporter of ABC system YecS (PA0313); also called yecS

Organism: Pseudomonas aeruginosa PAO1
Location: Cytoplasmic Membrane
General function: transport
Specific function: transporter activity

Gene Ontology:
Component: integral component of membrane; membrane
Function: transporter activity
Process: transport